11-hydroxy-delta(9)-tetrahydrocannabinol
Homo sapiens, Comparative Toxicogenomics Database, MeSH C001427

Interactions in context:
- 11-hydroxy-delta(9)-tetrahydrocannabinol inhibits the reaction [11-(dansylamino)undecanoic acid binds to FABP1 protein] (PMID 31110286)
- UGT1A9 gene SNP affects the metabolism of 11-hydroxy-delta(9)-tetrahydrocannabinol (PMID 30191314)
